Schematic model of pleiotropic biological metabolic pathways of rice OsMYB73
A novel transcription factor OsMYB73 affects grain size and chalkiness by regulating endosperm storage substances' accumulation‐mediated auxin biosynthesis signalling pathway in rice. Song Liu, et al. Plant Biotechnol J. 2025 Apr;23(4). PMC11933829, F7

A schematic model of pleiotropic biological metabolic pathways of rice OsMYB73. OsMYB73 may interact with nuclear factor OsNF‐YB1 and bind to OsISA2, OsLTPL36 and OsYUC11 to regulate endosperm storage substances accumulation to affect rice grain quality
